Organism: Homo sapiens
Source: OmniPath curated transcription factor targets

Targets, with the resources that list them (1):
- MMP3 (matrix metallopeptidase 3): CollecTRI, ExTRI, SIGNOR; PMID 10995766, 7760812

Transcription factor: TCF20 (transcription factor 20)
